6,7-dimethyl-8-ribityllumazine synthase (gene RIBH, UniProt C4Z8N0, HMDBP13883); also called DMRL synthase, LS, Lumazine synthase

Organism: Agathobacter rectalis ATCC 33656
EC: 2.5.1.78
Specific function: Catalyzes the formation of 6,7-dimethyl-8-ribityllumazine by condensation of 5-amino-6-(D-ribitylamino)uracil with 3,4-dihydroxy-2-butanone 4-phosphate. This is the penultimate step in the biosynthesis of riboflavin.
Domains: DMRL_synthase (PF00885)

Associated metabolites:
Lumazine

Pathways:
Biosynthesis of cofactors (map01240); Biosynthesis of secondary metabolites (map01110); riboflavin biosynthesis; Riboflavin metabolism (map00740)

Gene Ontology:
Biological process: riboflavin biosynthetic process
Cellular component: riboflavin synthase complex
Molecular function: 6,7-dimethyl-8-ribityllumazine synthase activity

References:
PMID 19321416